Prolongation of QT interval leads to Increased the early premature depolarizations during repolarization
Key event relationship 3420, AOP-Wiki
Upstream event: Prolongation of QT interval
Downstream event: Increased the early premature depolarizations during repolarization

Part of:
- Inhibition, Ether-a-go-go (ERG) Voltage-Gated Potassium Channel leading to heart failure (AOP 555)